1,4-BNC-CoA (cpd24019) in ModelSEED biochemistry

formula C43H60N7O18P3S, charge -4, mass 1091.0; SMILES C[C@H](C(=O)SCCNC(=O)CCNC(=O)[C@H](O)C(C)(C)COP(=O)([O-])OP(=O)([O-])OC[C@H]1O[C@@H](n2cnc3c(N)ncnc32)[C@H](O)[C@@H]1OP(=O)([O-])[O-])[C@H]1CC[C@H]2[C@@H]3CCC4=CC(=O)C=C[C@]4(C)[C@H]3CC[C@]12C; InChIKey NNUYEQLFHWCXPC-ZKTJOKCMSA-J

Synonyms: 1,4-BNC-CoA(4-); 3-one-23,24-bisnorchol-1,4-dien-22-yl-CoA; 3-oxo-23,24-bisnorchol-1,4-dien-22-yl-CoA; 3-oxo-23,24-bisnorchola-1,4-dien-22-oyl-coenzyme A(4-); 3-oxochola-1,4-dien-22-oyl-CoA

MetaCyc CPD-13739; ChEBI 83793

Formed in:
- Acceptor + 3-one-23,24-bisnorchol-4-en-22-yl-CoA <=> 1,4-BNC-CoA + Donor-H2 (rxn23144, EC 1.3.99.4)
- NAD + 3-one-23,24-bisnorchol-4-en-22-yl-CoA <=> NADH + H+ + 1,4-BNC-CoA (rxn51817)
Consumed in:
- NADH + O2 + H+ + 1,4-BNC-CoA => H2O + NAD + 9alpha-hydroxy-1,4-BNC-CoA (rxn23142, EC 1.14.13.-)
- O2 + 2 H+ + 1,4-BNC-CoA + 2 Reduced-ferredoxins <=> H2O + 9alpha-hydroxy-1,4-BNC-CoA + 2 Oxidized-ferredoxins (rxn46980)